# IHH
Organism: Gallus gallus
Protein name: Indian hedgehog protein

Receptors in cell-cell communication lists:
BOC: listed by ConnectomeDB2025; inferred from the human pair; PMID 20519495
CDON: listed by ConnectomeDB2025; inferred from the human pair; PMID 20519495
GPC3: listed by ConnectomeDB2025; inferred from the human pair; PMID 23665349
HHIP: listed by ConnectomeDB2025; inferred from the human pair; PMID 10050855
PTCH1 (Protein patched homolog 1): listed by ConnectomeDB2025; PMID 10050855, 8662546, 9811851
PTCH2: listed by ConnectomeDB2025; inferred from the human pair; PMID 9811851